Organism: Pseudomonas aeruginosa PAO1
Location: Cytoplasmic
General function: transposition, DNA-mediated
Specific function: DNA binding, transposase activity, transferase activity, transferring glycosyl groups

Protein: transposase with Helix-turn-helix Hin domain hypothetical protein (PA3144)